hydroxyglutamate decarboxylase
EC 4.1.1.16
Class: Lyases > Carbon-carbon lyases > Carboxy-lyases
Systematic name: 3-hydroxy-L-glutamate 1-carboxy-lyase (4-amino-3-hydroxybutanoate-forming)
Also called: 3-hydroxy-L-glutamate 1-carboxy-lyase

Reaction
- 3-hydroxy-L-glutamate = 4-amino-3-hydroxybutanoate + CO2

Reactions in KEGG
- 3-Hydroxy-L-glutamate <=> 4-Amino-3-hydroxybutanoate + CO2 (R04135)

Substrates
- 3-hydroxy-L-glutamate

Products
- 4-amino-3-hydroxybutanoate; CO2

Comment
- A pyridoxal-phosphate protein.

History
- EC 4.1.1.16 created 1961

References
- UMBREIT WW and HENEAGE P. beta-hydroxyglutamic acid decarboxylase. J Biol Chem 201:15-20 (1953) PMID:13044771
